Reaction: UDPglucose:2-hydroxy-2-methylpropanenitrile beta-D-glucosyltransferase
KEGG reaction R03625

Equation:
UDP-glucose + Acetone cyanohydrin <=> UDP + Linamarin

Compounds:
UDP (C00015, C9H14N2O12P2)
UDP-glucose (C00029, C15H24N2O17P2)
Linamarin (C01594, C10H17NO6)
Acetone cyanohydrin (C02659, C4H7NO)

Substrate-product pairs:
UDP / UDP-glucose (RC00005)
Linamarin / Acetone cyanohydrin (RC00262)

Pathways:
Cyanoamino acid metabolism (map00460)
Metabolic pathways (map01100)
Biosynthesis of secondary metabolites (map01110)

Enzymes:
linamarin synthase (EC 2.4.1.63)

Orthologs:
cyanohydrin UDP-glucosyltransferase (UGT85K, K16266)

Comment:
UGT85K2/K3/K4/K5

Cross-references:
RHEA: 20012
